A mathematical model


Rules and equations
- d(X)/dt = k1 * A + k2 * X * X * Y - k3 * B * X - k4 * X
- d(Y)/dt = k2 * X * X * Y * (-1) + k3 * B * X

Parameters
Y mM; B = 30 mM; X mM; A = 5 mM; X0 = 30 mM; k4 = 0.1 sec^-1; k3 = 0.01 mM^-1*sec^-1; k2 = 0.001 mM^-2*sec^-1; k1 = 0.1 sec^-1; Y0 = 30 mM

Initial assignments
- X = X0
- Y = Y0

This is brusselator (SBML model, repository antodima/complex-systems-from-scratch).



MODEL NUMBER: // MODEL NUMBER: 0329 MODEL NAME: Brusselator SHORT DESCRIPTION: The Brusselator (combination of Brussels and Oscillator) equations of I. Prigogine and R. Lefever are solved both continuously and stochastically. DIAGRAM: Four chemical reactions are being modeled:
Reaction Rate Constant A -> X (k1) 2X + Y -> 3X (k2) B + X -> Y + C (k3) X -> D (k4)
DETAILED DESCRIPTION: The Brusselator equations form an oscillating system that approaches a limit cycle. For an example of oscillating systems watch a video of the Briggs-Rauscher Oscillating Reaction (several videos available on the internet).
The same equations are solved stochastically using the Gillespie method. A and B are fixed, X and Y vary, C and D are not calculated.
NOTE: to increase the number of molecules by a factor of 10, divide k1 by 10, k2 by 1000, k3 by 100, and k4 by 10. Be sure to make the corresponding change in the ODE model.
Compute lambda1, lambda2, ... lambda4 as shown in the code for model StochasticBrusselator.
Sum the lambda's to calculate lambda. Create a random exponential distribution by taking the natural log of uniform random numbers. When multiplied by -1/lambda it becomes the time step when another reaction takes place. The uneven time steps are accumulated in tau. A second uniform random number for which reaction takes place is determined by the probability of the reaction which is the ratio of its lambda to the sum of all the other lambdas. We Calculate P1=lambda1/lambda, P2=(lambda1+lambda2)/lambda, ... For the reaction selected, the appropriate pools are incremented or decremented in whole units.
KEY WORDS: Brusselator, stochastic, Gillespie, oscillating reaction, equilibria, limit cycle
REFERENCES:
I. Prigogine and R. Lefever, Symmetry Breaking Instabilities in Dissipative Systems. II, J. Chem. Phys. 48, 1695 (1968).
D.T. Gillespie, Exact stochastic simulation of coupled chemical reactions, J. Phys. Chem., 1977, 81 (25), pp 2340–2361.
REVISION HISTORY:
JSim SOFTWARE COPYRIGHT AND REQUEST FOR ACKNOWLEDGMENT OF USE:
JSim software was developed with support from NIH grants HL088516, and HL073598. Please cite these grants in any publication for which this software is used and send one reprint of published abstracts or articles to the address given below. Academic use is unrestricted. Software may be copied so long as this copyright notice is included.
Contact Information:
The National Simulation Resource, Director J. B. Bassingthwaighte, Department of Bioengineering, University of Washington, Seattle, WA 98195-5061